RHEA:37063: 2-thio-N(6)-dimethylallyladenosine(37) in tRNA + S-adenosyl-L-methionine = 2-methylsulfanyl-N(6)-dimethylallyladenosine(37) in tRNA + S-adenosyl-L-homocysteine + H(+)

Left side:
- 2-thio-N(6)-dimethylallyladenosine(37) in tRNA: GENERIC:10377; reactive part N(6)-(3-methylbut-2-en-1-yl)-2-thioadenosine 5'-phosphate residue (CHEBI:74416, position 37)
- S-adenosyl-L-methionine [S-adenosyl-L-methionine zwitterion]: CHEBI:59789; formula C15H23N6O5S, charge 1; SMILES C[S+](CC[C@H]([NH3+])C(=O)[O-])C[C@H]1O[C@@H](n2cnc3c(N)ncnc32)[C@H](O)[C@@H]1O
Right side:
- 2-methylsulfanyl-N(6)-dimethylallyladenosine(37) in tRNA: GENERIC:10376; reactive part N(6)-(3-methylbut-2-en-1-yl)-2-(methylsulfanyl)adenosine 5'-phosphate residue (CHEBI:74417, position 37)
- S-adenosyl-L-homocysteine [S-adenosyl-L-homocysteine zwitterion]: CHEBI:57856; formula C14H20N6O5S, charge 0; SMILES Nc1ncnc2c1ncn2[C@@H]1O[C@H](CSCC[C@H]([NH3+])C(=O)[O-])[C@@H](O)[C@H]1O
- H(+) [hydron]: CHEBI:15378; formula H, charge 1; SMILES [H+]
Reaction SMILES (left to right): *O[C@H]1[C@@H](O)[C@H](N2C=NC3=C2N=C(S)N=C3NCC=C(C)C)O[C@@H]1COP(*)(=O)[O-].C[S+](CC[C@H]([NH3+])C(=O)[O-])C[C@H]1O[C@@H](N2C=NC3=C2N=CN=C3N)[C@H](O)[C@@H]1O>>*O[C@H]1[C@@H](O)[C@H](N2C=NC3=C2N=C(SC)N=C3NCC=C(C)C)O[C@@H]1COP(*)(=O)[O-].NC1=NC=NC2=C1N=CN2[C@@H]1O[C@H](CSCC[C@H]([NH3+])C(=O)[O-])[C@@H](O)[C@H]1O.[H+]
Status: approved, chemically balanced.
Cross-references: EcoCyc RXN-14481; MetaCyc RXN-14481; KEGG R10647
Comment: RHEA:37063 part of RHEA:37067

Enzymes curated in Swiss-Prot (4 proteins, 4 organisms):
- Thermotoga maritima (strain ATCC 43589 / DSM 3109 / JCM 10099 / NBRC 100826 / MSB8): miaB, tRNA-2-methylthio-N(6)-dimethylallyladenosine synthase (Q9WZC1; physiological direction left-to-right; experimental; PMID:15339930)
- Bacillus subtilis (strain 168): miaB, tRNA-2-methylthio-N(6)-dimethylallyladenosine synthase (O31778; physiological direction left-to-right; by similarity)
- Escherichia coli (strain K12): miaB, tRNA-2-methylthio-N(6)-dimethylallyladenosine synthase (P0AEI1; physiological direction left-to-right; by similarity)
- Salmonella typhimurium (strain LT2 / SGSC1412 / ATCC 700720): miaB, tRNA-2-methylthio-N(6)-dimethylallyladenosine synthase (Q9RCI2; physiological direction left-to-right; by similarity)

Literature: PMID:15339930, PMID:17407324
